MLL4 and MLL3 complexes regulate expression of PPARG target genes in adipogenesis and hepatic steatosis (part 6 of 6)

Organism: Homo sapiens
Source: Reactome R-HSA-9841922

Part of: Epigenetic regulation of adipogenesis genes by MLL3 and MLL4 complexes

Steps, following the curated links (steps without a link are placed after those that make their inputs), 37 in all:

Step 21: ADIPOQ gene expression is stimulated by PPARG:RXRA:MLL4,(MLL3)-ASCOM complex
Transcription of the ADIPOQ gene, encoding a fat-derived hormone with antidiabetic and anti-atherogenic properties, is positively regulated by the PPARG:RXRA heterodimer and KMT2C (MLL3)/KMT2D (MLL4) histone methyltransferase complexes. Administration of synthetic agonists of PPARG increases plasma ADIPOQ protein levels in both insulin resistant humans and mice (Maeda et al. 2001). In cultured mouse 3T3-L1 white preadipocytes, PPARG synthetic agonists enhance mRNA transcription and secretion of Adipoq protein (Maeda et al. 2001). In 3T3-L1 cells, PPARG synthetic agonists stimulate activation of the luciferase reporter containing the human ADIPOQ gene promoter (Maeda et al. 2001). In obese diabetic mice chronically treated with PPARG synthetic agonists (11-day treatment window), mean plasma Adipoq protein levels increase (Combs et al. 2002). A two-week treatment of normal human subjects with the PPARG synthetic agonist rosiglitazone leads to increased circulating ADIPOQ protein (Combs et al. 2002). ADIPOQ serum levels are 5-fold suppressed in patients with severe insulin resistance caused by dominant-negative mutations in the PPARG gene (Combs et al. 2002). The human PPARG:RXRA heterodimer was shown by EMSA to directly bind to peroxisome proliferator response element (PPRE) in the promoter of the human ADIPOQ gene to increase its transcription (Iwaki et al. 2003). The human ADIPOQ gene promoter contains a responsive element for the liver receptor homolog-1 (LRH1, officially known as NR5A2) in the vicinity of the PPRE and direct NR5A2 binding to the ADIPOQ gene promoter facilitates PPARG:RXRA-mediated induction of the ADIPOQ gene transcription (Iwaki et al. 2003). Expression of ADIPOQ is significantly down-regulated in WAT of Kmt2c delta/delta mice that express a H3K4 methyltransferase-inactive Kmt2c mutant (Lee et al. 2008). Treatment of mouse white preadipocyte cell line 3T3-L1 with PPARG agonists results in increased Adipoq mRNA levels (Bhalla et al. 2011). Expression of the ADIPOQ gene is severely reduced in differentiating mouse brown preadipocytes expressing histone H3.3 K4M mutant or Kmt2c and Kmt2d with deleted SET domains (Jang et al. 2019: RNA-seq, supplementary information).
ADIPOQ gene [nucleoplasm] → ADIPOQ [extracellular region]
Activators (+): LRH1:ADIPOQ gene [nucleoplasm] (active unit: NR5A2) | Activated PPARG:RXRA:ADIPOQ gene:H3K4me1-Nucleosomes:MLL4,(MLL3)-ASCOM [nucleoplasm] (active unit: MLL4-ASCOM,(MLL3-ASCOM), PPARG natural ligands, PPARG:RXRA, RXRA natural ligands, (NCOA1, NCOA2, NCOA3))
Where:
  LRH1:ADIPOQ gene = complex of NR5A2, ADIPOQ gene
  Activated PPARG:RXRA:ADIPOQ gene:H3K4me1-Nucleosomes:MLL4,(MLL3)-ASCOM = complex of ADIPOQ gene:H3K4me1-nucleosomes, PPARG natural ligands, PPARG:RXRA, MLL4-ASCOM,(MLL3-ASCOM), TRAP coactivator complex, RXRA natural ligands, PPARGC1A, PPARGC1B, CBP/p300, (NCOA1, NCOA2, NCOA3)
  ADIPOQ gene:H3K4me1-nucleosomes = complex of Nucleosome with H3K4me1, ADIPOQ gene
  Nucleosome with H3K4me1 = complex of 2 HIST1H4 (H4C1), 2 Histone H2B, 2 Histone H3K4Me1, 2 Histone H2A
  Histone H2B = any of HIST1H2BK, HIST3H2BB, HIST1H2BA (H2BC1), HIST1H2BC (H2BC4), HIST1H2BD (H2BC5), HIST1H2BL, HIST1H2BN, HIST1H2BM, HIST1H2BB (H2BC3), HIST1H2BH (H2BC9), HIST1H2BO, HIST2H2BE, HIST1H2BJ, H2BFS (H2BC12L)
  Histone H3K4Me1 = any of Me1K5-H3C1, Me1K5-HIST2H3A (H3C15), Me1K5-H3-3A
  Me1K5-H3C1: with N6-methyl-L-lysine at 5
  Me1K5-HIST2H3A (H3C15): with N6-methyl-L-lysine at 5
  Me1K5-H3-3A: with N6-methyl-L-lysine at 5
  Histone H2A = any of Histone H2A-Bbd (H2AB1), HIST1H2AB (H2AC4), HIST1H2AJ, HIST1H2AD (H2AC7), HIST1H2AC (H2AC6), HIST2H2AA3, HIST2H2AC, H2AFJ (H2AJ), H2AFV (H2AZ2), H2AFX (H2AX)
  PPARG natural ligands = any of 15d-PGJ2, 13S-HODE, 9S-HODE
  15d-PGJ2 = 15-deoxy-Delta(12,14)-prostaglandin J2(1-)
  PPARG:RXRA = any of PPARG1:RXRA Heterodimer, PPARG2:RXRA Heterodimer, p-Y78,Y102-PPARG2:RXRA Heterodimer
  PPARG1:RXRA Heterodimer = complex of PPARG1, RXRA
  PPARG2:RXRA Heterodimer = complex of PPARG2, RXRA
  p-Y78,Y102-PPARG2:RXRA Heterodimer = complex of p-Y78,Y102-PPARG2, RXRA
  p-Y78,Y102-PPARG2: with O4'-phospho-L-tyrosine at 78, O4'-phospho-L-tyrosine at 102
  MLL4-ASCOM,(MLL3-ASCOM) = any of MLL4-ASCOM, MLL3-ASCOM
  MLL4-ASCOM = complex of KDM6A, MLL4 complex, PAXIP1:PAGR1, NCOA6
  MLL4 complex = complex of KMT2D, WRAD complex
  WRAD complex = complex of ASH2L, RBBP5, DPY30, WDR5
  PAXIP1:PAGR1 = complex of PAGR1, PAXIP1
  MLL3-ASCOM = complex of KDM6A, PAXIP1:PAGR1, MLL3 complex, NCOA6
  MLL3 complex = complex of KMT2C, WRAD complex
  TRAP coactivator complex = complex of MED13, MED6, MED31, CCNC, MED20, MED30, MED16, CDK8, MED23, MED1, MED12, MED7, MED17, MED4, MED10, MED27, MED24, MED14
  RXRA natural ligands = any of 9cRA, DHA, Phytanate
  9cRA = 9-cis-retinoic acid
  DHA = (4Z,7Z,10Z,13Z,16Z,19Z)-docosahexaenoate
  PPARGC1A, PPARGC1B = any of PPARGC1A, PPARGC1B
  CBP/p300 = any of CREBBP, EP300
  (NCOA1, NCOA2, NCOA3) = any of NCOA1, NCOA2, NCOA3
Evidence (PubMed): 11861525, 21979952, 11522676, 19047629, 12829629, 30335158

Step 22: PEX11A gene expression is stimulated by PPARG:RXRA:MLL4,(MLL3)-ASCOM complex
Expression of the PEX11A gene, encoding Peroxisomal membrane protein 11A, is positively regulated in fat tissue by the PPARG:RXRA heterodimer and KMT2C (MLL3)/KMT2D (MLL4) histone methyltransferase complexes. Mouse Pex11a gene is clustered together with the Plin1 gene on chromosome 7. A peroxisome proliferator response element (PPRE) is found in between the Pex11a gene and the downstream Plin1 gene, at ~8 kb downstream of Pex11a transcription start site (TSS), and ~2 kb upstream of the Plin1 TSS. The Pparg:Rxra heterodimer specifically binds this PPRE to stimulate transcription of both Pex11a and Plin1 (Shimizu et al. 2004, Shimizu et al. 2006). The arrangement of the PEX11A and PLIN1 genes and their shared regulatory elements are conserved in rats and humans (Shimizu et al. 2006). Expression of the Pex11a gene is severely reduced in differentiating mouse brown preadipocytes expressing histone H3.3 K4M mutant or Kmt2c (Mll3) and Kmt2d (Mll4) with deleted SET domains (Jang et al. 2019: RNA-seq, supplementary information).
PEX11A gene [nucleoplasm] → PEX11A [peroxisomal membrane]
Activators (+): Activated PPARG:RXRA:PEX11A gene:H3K4me1-Nucleosomes:MLL4,(MLL3)-ASCOM [nucleoplasm] (active unit: MLL4-ASCOM,(MLL3-ASCOM), PPARG natural ligands, PPARG:RXRA, RXRA natural ligands, (NCOA1, NCOA2, NCOA3))
Where:
  Activated PPARG:RXRA:PEX11A gene:H3K4me1-Nucleosomes:MLL4,(MLL3)-ASCOM = complex of PEX11A gene:H3K4me1-nucleosomes, PPARG natural ligands, PPARG:RXRA, MLL4-ASCOM,(MLL3-ASCOM), TRAP coactivator complex, RXRA natural ligands, PPARGC1A, PPARGC1B, CBP/p300, (NCOA1, NCOA2, NCOA3)
  PEX11A gene:H3K4me1-nucleosomes = complex of Nucleosome with H3K4me1, PEX11A gene
Evidence (PubMed): 16567422, 14729975, 30335158

Step 23: MGLL gene expression is stimulated by PPARG:RXRA:MLL4,(MLL3)-ASCOM complex
Expression of the MGLL gene, encoding Monoglyceride lipase responsible for conversion of monoacylglycerides to free fatty acids and glycerol, is positively regulated in fat tissue by the PPARG:RXRA heterodimer and KMT2C (MLL3)/KMT2D (MLL4) histone methyltransferase complexes. Treatment of rats with PPARG agonist rosiglitazone increases mRNA levels of MGLL (also known as MGL) and other lipolysis enzymes in subcutaneous and visceral white adipose tissue (Festuccia et al. 2006). Expression of the Mgll gene is severely reduced in differentiating mouse brown preadipocytes expressing histone H3.3 K4M mutant or Kmt2c (Mll3) and Kmt2d (Mll4) with deleted SET domains (Jang et al. 2019: RNA-seq, supplementary information).
MGLL gene [nucleoplasm] → MGLL [lipid droplet]
Activators (+): Activated PPARG:RXRA:MGLL gene:H3K4me1-Nucleosomes:MLL4,(MLL3)-ASCOM [nucleoplasm] (active unit: MLL4-ASCOM,(MLL3-ASCOM), PPARG natural ligands, PPARG:RXRA, RXRA natural ligands, (NCOA1, NCOA2, NCOA3))
Where:
  Activated PPARG:RXRA:MGLL gene:H3K4me1-Nucleosomes:MLL4,(MLL3)-ASCOM = complex of PPARG natural ligands, PPARG:RXRA, MLL4-ASCOM,(MLL3-ASCOM), MGLL gene:H3K4me1-nucleosomes, TRAP coactivator complex, RXRA natural ligands, PPARGC1A, PPARGC1B, CBP/p300, (NCOA1, NCOA2, NCOA3)
  MGLL gene:H3K4me1-nucleosomes = complex of MGLL gene, Nucleosome with H3K4me1
Evidence (PubMed): 16906479, 30335158

Step 24: CIDEC gene expression is stimulated by PPARG:RXRA:MLL4,(MLL3)-ASCOM complex
Expression of the CIDEC gene, encoding Lipid transferase CIDEC (also known as Fat-specific protein FSP27 homolog) that is specifically expressed in white adipocytes where it mediates fusion of lipid droplets into a single lipid droplet, is positively regulated in fat tissue by the PPARG:RXRA heterodimer and KMT2C (MLL3)/KMT2D (MLL4) histone methyltransferase complexes. After the differentiation of mouse adipocytes, the expression pattern of Cidec is similar to that of Pparg2 (Kim et al. 2008). The level of Cidec mRNA in mouse adipocytes increases in the presence of PPARG agonists (Kim et al. 2008). By reporter assay, Pparg2 activates transcription from the mouse Cidec gene promoter (Kim et al. 2008). Expression of human CIDEC gene reporter construct is positively regulated by exogenously expressed mouse Pparg and Rxra (Sharma et al. 2018). In contrast, growth hormone (GH)-induced phosphorylation of Pparg and its translocation from the nucleus in mouse white preadipocyte line 3T3-L1 lead to reduced Cidec expression (Sharma et al. 2018). Expression of the Cidec gene is severely reduced in differentiating mouse brown preadipocytes expressing histone H3.3 K4M mutant or Kmt2c (Mll3) and Kmt2d (Mll4) with deleted SET domains (Jang et al. 2019: RNA-seq, supplementary information). RNA Pol II occupancy at the mouse Cidec gene promoter is increased in response to PPARG agonists (Nielsen et al. 2008).
Based on a mouse model of hepatic steatosis, expression of the Cidec gene is directly stimulated by Pparg2 and the Mll4 complex, but negatively regulated by imatinib, an Abl1 kinase inhibitor that disrupts the Abl1-mediated association between Pparg2 and the Mll4 complex (Kim et al. 2016).
CIDEC gene [nucleoplasm] → CIDEC [cytosol]
Activators (+): Activated PPARG:RXRA:CIDEC gene:H3K4me1-Nucleosomes:MLL4,(MLL3)-ASCOM [nucleoplasm] (active unit: MLL4-ASCOM,(MLL3-ASCOM), PPARG natural ligands, PPARG:RXRA, RXRA natural ligands, (NCOA1, NCOA2, NCOA3))
Where:
  Activated PPARG:RXRA:CIDEC gene:H3K4me1-Nucleosomes:MLL4,(MLL3)-ASCOM = complex of PPARG natural ligands, PPARG:RXRA, MLL4-ASCOM,(MLL3-ASCOM), TRAP coactivator complex, RXRA natural ligands, PPARGC1A, PPARGC1B, CIDEC gene:H3K4me1-nucleosome, CBP/p300, (NCOA1, NCOA2, NCOA3)
  CIDEC gene:H3K4me1-nucleosome = complex of Nucleosome with H3K4me1, CIDEC gene
Evidence (PubMed): 30400015, 18845124, 18981474, 27806304, 30335158

Step 25: CD36 gene expression is stimulated by PPARG:RXRA:MLL4,(MLL3)-ASCOM complex
Expression of the CD36 gene, encoding Platelet glycoprotein 4, also known as Fatty acid translocase (FAT), responsible for binding of long-chain fatty acids at the cell surface and facilitating their transport into cells, is positively regulated by the PPARG:RXRA heterodimer and KMT2C (MLL3)/KMT2D (MLL4) histone methyltransferases. In differentiating primary human adipocytes, CD36 mRNA levels are significantly reduced upon antisense-mediated knockdown of PPARG mRNA (Perera et al. 2006, Supplementary materials Table 2). In mouse 3T3-L1 cell line-derived adipocytes, Cd36 mRNA level is increased upon treatment with the PAPRG agonist rosiglitazone (Allen et al. 2006). Expression of the Cd36 gene is severely reduced in differentiating mouse brown preadipocytes expressing histone H3.3 K4M mutant or Kmt2c (Mll3) and Kmt2d (Mll4) with deleted SET domains (Jang et al. 2019: RNA-seq, supplementary information).
Based on a mouse model of hepatic steatosis, expression of the Cd36 gene is directly stimulated by Pparg2 and the Mll4 complex, but negatively regulated by imatinib, an Abl1 kinase inhibitor that disrupts the Abl1-mediated association between Pparg2 and the Mll4 complex (Kim et al. 2016).
CD36 gene [nucleoplasm] → 4xPalmC-CD36 [plasma membrane]
Activators (+): Activated PPARG:RXRA:CD36 gene:H3K4me1-Nucleosomes:MLL4,(MLL3)-ASCOM [nucleoplasm] (active unit: MLL4-ASCOM,(MLL3-ASCOM), PPARG natural ligands, PPARG:RXRA, RXRA natural ligands, (NCOA1, NCOA2, NCOA3))
Where:
  4xPalmC-CD36: with S-palmitoyl-L-cysteine at 3, S-palmitoyl-L-cysteine at 464, S-palmitoyl-L-cysteine at 466, S-palmitoyl-L-cysteine at 7
  Activated PPARG:RXRA:CD36 gene:H3K4me1-Nucleosomes:MLL4,(MLL3)-ASCOM = complex of PPARG natural ligands, PPARG:RXRA, CD36 gene:H3K4me1-Nucleosomes, MLL4-ASCOM,(MLL3-ASCOM), TRAP coactivator complex, RXRA natural ligands, PPARGC1A, PPARGC1B, CBP/p300, (NCOA1, NCOA2, NCOA3)
  CD36 gene:H3K4me1-Nucleosomes = complex of CD36 gene, Nucleosome with H3K4me1
Evidence (PubMed): 16936200, 16380219, 27806304, 30335158

Step 26: CEBPA gene expression is stimulated by PPARG:RXRA:MLL4,(MLL3)-ASCOM complex
Expression of CEBPA gene, encoding CCAAT/enhancer-binding protein alpha which functions as one of the master transcriptional regulators of adipocyte differentiation, is positively regulated in fat tissue by PPARG:RXRA heterodimer and KMT2C (MLL3)/KMT2D (MLL4) histone methyltransferases. In differentiating primary human adipocytes, CEBPA mRNA levels are reduced upon antisense-mediated knockdown of PPARG mRNA (Perera et al. 2006, Supplementary materials Table 2). Based on a study in mouse embryonic fibroblasts (MEFs) in which Pparg was ectopically expressed, PPARG positively regulates CEBPA transcription in a ligand-dependent manner (Ge et a. 2008).
MEFs deficient for Paxip1 (Ptip), an accessory subunit of Mll3 and Mll4 complexes, show a severe defect in Pparg- and ligand-stimulated expression of endogenous Cebpa (Cho et al. 2009). In differentiating mouse brown preadipocytes, Paxip1 promotes recruitment of RNA Pol II to Cebpa gene promoter (Cho et al. 2009).
In mouse brown preadipocytes expressing histone 3 mutant H3.3 K4M, the expression of the Cebpa gene is severely reduced (Jang et al. 2019). Deletion of SET domains of Kmt2c (Mll3) and Kmt2d (Mll4) in mouse brown preadipocytes prevents induction of Cebpa during adipogenesis (Jang et al. 2019).
CEBPA gene → CEBPA
Compartment: nucleoplasm
Activators (+): Activated PPARG:RXRA:CEBPA gene:H3K4me1-Nucleosomes:MLL4,(MLL3)-ASCOM (active unit: MLL4-ASCOM,(MLL3-ASCOM), PPARG natural ligands, PPARG:RXRA, RXRA natural ligands, (NCOA1, NCOA2, NCOA3))
Where:
  Activated PPARG:RXRA:CEBPA gene:H3K4me1-Nucleosomes:MLL4,(MLL3)-ASCOM = complex of PPARG natural ligands, PPARG:RXRA, MLL4-ASCOM,(MLL3-ASCOM), TRAP coactivator complex, RXRA natural ligands, PPARGC1A, PPARGC1B, CEBPA gene:H3K4me1-nucleosomes, CBP/p300, (NCOA1, NCOA2, NCOA3)
  CEBPA gene:H3K4me1-nucleosomes = complex of Nucleosome with H3K4me1, CEBPA gene
Evidence (PubMed): 18039840, 19583951, 16380219, 30335158

Step 27: GPAM gene expression is stimulated by PPARG2:RXRA:MLL4,(MLL3)-ASCOM complex
Based on a mouse model of hepatic steatosis, expression of the GPAM gene, encoding Glycerol-3-phosphate acyltransferase that localizes to the mitochondrial outer membrane, is directly stimulated by PPARG2 and the KMT2D (MLL4) complex (Kim et al. 2016). Gpam gene expression is reduced in differentiating mouse brown preadipocytes expressing histone H3.3 K4M mutant or Kmt2c (Mll3) and Kmt2d (Mll4) with deleted SET domains (Jang et al. 2019: RNA seq, supplementary information).
GPAM gene [nucleoplasm] → GPAM(1-828) [mitochondrial outer membrane]
Activators (+): Activated p-Y78,Y102-PPARG2:RXRA:GPAM gene:H3K4me1-nucleosomes:MLL4-ASCOM,(MLL3-ASCOM) [nucleoplasm]
Where:
  Activated p-Y78,Y102-PPARG2:RXRA:GPAM gene:H3K4me1-nucleosomes:MLL4-ASCOM,(MLL3-ASCOM) = complex of PPARG natural ligands, p-Y78,Y102-PPARG2:RXRA:GPAM gene:H3K4me1-nucleosomes, MLL4-ASCOM,(MLL3-ASCOM), TRAP coactivator complex, RXRA natural ligands, PPARGC1A, PPARGC1B, CBP/p300, (NCOA1, NCOA2, NCOA3)
  p-Y78,Y102-PPARG2:RXRA:GPAM gene:H3K4me1-nucleosomes = complex of p-Y78,Y102-PPARG2:RXRA Heterodimer, GPAM gene:H3K4me1-nucleosome
  GPAM gene:H3K4me1-nucleosome = complex of GPAM gene, Nucleosome with H3K4me1
Evidence (PubMed): 27806304, 30335158

Step 28: ANGPTL4 gene expression is stimulated by PPARG:RXRA:MLL4,(MLL3)-ASCOM complex
Expression of the ANGPTL4 gene, encoding Angiopoietin-related protein 4, also known as PPARG angiopoietin related (PGAR), is positively regulated by the PPARG:RXRA heterodimer and MLL3/MLL4 histone methyltransferases. Based on studies in mouse preadipocyte cell line 3T3-L1, ANGTPL4 expression is rapidly induced upon treatment with PPARG agonists (Yoon et al. 2000, Allen et al. 2006, Bhalla et al. 2011) in the absence of protein synthesis (Yoon et al. 2000). ANGTPL4 mRNA is highly expressed in human white fat and placenta (Yoon et al. 2000). Angptl4 expression in mouse white fat upon treatment with the PPARG agonist rosiglitazone leads to enhanced angiogenesis, which is likely required for adipose tissue growth (Gealekman et al. 2008). By microarray-based gene expression analysis in primary human white adipocytes undergoing browning, the mRNA level of ANGPTL4 is significantly increased upon treatment with the PPARG agonist rosiglitazone (Barquissau et al. 2016: supplementary information, Table S3). Expression of the Angptl4 gene is severely reduced in differentiating mouse brown preadipocytes expressing histone H3.3 K4M mutant or Kmt2c (Mll3) and Kmt2d (Mll4) with deleted SET domains (Jang et al. 2019: RNA-seq, supplementary information). RNA Pol II occupancy at the Angptl4 gene promoter is increased in response to PPARG agonists (Nielsen et al. 2008). Pparg-mediated upregulation of Angptl4 secretion from mouse white fat tissue was shown to specifically promote proliferation of glucagon-secreting alpha-cells of the endocrine pancreas (Ben-Zvi et al. 2015). In mice, it was shown that ANGPTL4 is involved in regulation of lipid metabolism by inhibiting lipoprotein lipase (LPL) responsible for the clearance of lipids from the bloodstream, therefore leading to increased blood levels of plasma triglycerides (TG) and fatty acids (Yoshida et al. 2002).
ANGPTL4 gene [nucleoplasm] → ANGPTL4 [extracellular region]
Activators (+): Activated PPARG:RXRA:ANGPTL4 gene:H3K4me1-Nucleosomes:MLL4,(MLL3)-ASCOM [nucleoplasm] (active unit: MLL4-ASCOM,(MLL3-ASCOM), PPARG natural ligands, PPARG:RXRA, RXRA natural ligands, (NCOA1, NCOA2, NCOA3))
Where:
  Activated PPARG:RXRA:ANGPTL4 gene:H3K4me1-Nucleosomes:MLL4,(MLL3)-ASCOM = complex of ANGPTL4 gene:H3K4me1-nucleosomes, PPARG natural ligands, PPARG:RXRA, MLL4-ASCOM,(MLL3-ASCOM), TRAP coactivator complex, RXRA natural ligands, PPARGC1A, PPARGC1B, CBP/p300, (NCOA1, NCOA2, NCOA3)
  ANGPTL4 gene:H3K4me1-nucleosomes = complex of ANGPTL4 gene, Nucleosome with H3K4me1
Evidence (PubMed): 21979952, 16936200, 12401877, 10866690, 26621734, 18728224, 18981474, 27110487, 30335158

Step 29: DGAT2 gene expression is stimulated by PPARG:RXRA:MLL4,(MLL3)-ASCOM complex
Expression of the DGAT2 gene, encoding Diacylglycerol O-acyltransferase 2, an essential acyltransferase required for synthesis and storage of intracellular triglycerides, is positively regulated in fat tissue by the PPARG:RXRA heterodimer and KMT2C (MLL3)/KMT2D (MLL4) histone methyltransferase complexes. In the adipose tissue of Fgf21 knockout mice, the activity of Pparg is decreased due to SUMOylation, which correlates with a lower expression of Dgat2 gene that can be restored by Fgf21 administration or expression of a SUMOylation-resistant Pparg mutant (Dutchak et al. 2012). Twist1-mediated direct repression of Pparg transcription in mouse white adipocytes correlates with reduced Dgat2 mRNA levels (Sun et al. 2023). Expression of the Dgat2 gene is severely reduced in differentiating mouse brown preadipocytes expressing histone H3.3 K4M mutant or Kmt2c (Mll3) and Kmt2d (Mll4) with deleted SET domains (Jang et al. 2019: RNA-seq, supplementary information).
DGAT2 gene [nucleoplasm] → DGAT2 [endoplasmic reticulum membrane]
Activators (+): Activated PPARG:RXRA:DGAT2 gene:H3K4me1-Nucleosomes:MLL4,(MLL3)-ASCOM [nucleoplasm] (active unit: MLL4-ASCOM,(MLL3-ASCOM), PPARG natural ligands, PPARG:RXRA, RXRA natural ligands, (NCOA1, NCOA2, NCOA3))
Where:
  Activated PPARG:RXRA:DGAT2 gene:H3K4me1-Nucleosomes:MLL4,(MLL3)-ASCOM = complex of PPARG natural ligands, PPARG:RXRA, MLL4-ASCOM,(MLL3-ASCOM), TRAP coactivator complex, RXRA natural ligands, PPARGC1A, PPARGC1B, DGAT2 gene:H3K4me1-nucleosomes, CBP/p300, (NCOA1, NCOA2, NCOA3)
  DGAT2 gene:H3K4me1-nucleosomes = complex of DGAT2 gene, Nucleosome with H3K4me1
Evidence (PubMed): 37996425, 22304921, 30335158

Step 30: LIPE gene expression is stimulated by PPARG:RXRA:MLL4,(MLL3)-ASCOM complex
Expression of the LIPE gene, encoding a hormone sensitive lipase primarily responsible for hydrolysis of stored triglycerides to free fatty acids (reviewed in Althaher 2022), is positively regulated in fat tissue by the PPARG:RXRA heterodimer and KMT2C (MLL3)/KMT2D (MLL4) histone methyltransferase complexes. In differentiating primary human adipocytes, LIPE mRNA levels are reduced upon antisense-mediated knockdown of PPARG mRNA (Perera et al. 2006, Supplementary materials Table 2). Expression of the Lipe gene is severely reduced in differentiating mouse brown preadipocytes expressing histone H3.3 K4M mutant or Kmt2c (Mll3) and Kmt2d (Mll4) with deleted SET domains (Jang et al. 2019: RNA-seq, supplementary information).
LIPE gene [nucleoplasm] → LIPE [lipid droplet]
Activators (+): Activated PPARG:RXRA:LIPE gene:H3K4me1-Nucleosomes:MLL4,(MLL3)-ASCOM [nucleoplasm] (active unit: MLL4-ASCOM,(MLL3-ASCOM), PPARG natural ligands, PPARG:RXRA, RXRA natural ligands, (NCOA1, NCOA2, NCOA3))
Where:
  Activated PPARG:RXRA:LIPE gene:H3K4me1-Nucleosomes:MLL4,(MLL3)-ASCOM = complex of PPARG natural ligands, PPARG:RXRA, MLL4-ASCOM,(MLL3-ASCOM), TRAP coactivator complex, LIPE gene:H3K4me1-nucleosomes, RXRA natural ligands, PPARGC1A, PPARGC1B, CBP/p300, (NCOA1, NCOA2, NCOA3)
  LIPE gene:H3K4me1-nucleosomes = complex of LIPE gene, Nucleosome with H3K4me1
Evidence (PubMed): 16380219, 36530555, 30335158

Step 31: PLIN2 gene expression is stimulated by PPARG:RXRA:MLL4,(MLL3)-ASCOM complex
Expression of the PLIN2 gene, encoding Perilipin-2, also known as Adipophilin or ADFP or Adipose differentiation-related protein (ADRP), which localizes to lipid droplets, is positively regulated in fat tissue by the PPARG:RXRA heterodimer and KMT2C (MLL3)/KMT2D (MLL4) histone methyltransferase complexes. Treatment of mouse white preadipocyte cell line 3T3-L1 with PPARG agonists results in increased Plin2 mRNA levels (Bhalla et al. 2011). Ligand-activated PPARG:RXRA heterodimer (i.e. PPARG ligand, troglitazone or RXR ligand LG268) was shown to stimulate PLIN2 gene transcription in human trophoblasts (Bildirici et al. 2003). Expression of the PLIN2 gene is severely reduced in differentiating mouse brown preadipocytes expressing histone H3.3 K4M mutant or Kmt2c (Mll3) and Kmt2d (Mll4) with deleted SET domains (Jang et al. 2019: RNA-seq, supplementary information).
Based on a mouse model of hepatic steatosis, expression of the Plin2 gene is directly stimulated by Pparg2 and the MLL4 complex but negatively regulated by imatinib, an Abl1 kinase inhibitor that disrupts Abl1-mediated association between Pparg2 and the Mll4 complex (Kim et al. 2016).
PLIN2 gene [nucleoplasm] → PLIN2 [lipid droplet]
Activators (+): Activated PPARG:RXRA:PLIN2 gene:H3K4me1-Nucleosomes:MLL4,(MLL3)-ASCOM [nucleoplasm] (active unit: MLL4-ASCOM,(MLL3-ASCOM), PPARG natural ligands, PPARG:RXRA, RXRA natural ligands, (NCOA1, NCOA2, NCOA3))
Where:
  Activated PPARG:RXRA:PLIN2 gene:H3K4me1-Nucleosomes:MLL4,(MLL3)-ASCOM = complex of PPARG natural ligands, PPARG:RXRA, MLL4-ASCOM,(MLL3-ASCOM), PLIN2 gene:H3K4me1-nucleosome, TRAP coactivator complex, RXRA natural ligands, PPARGC1A, PPARGC1B, CBP/p300, (NCOA1, NCOA2, NCOA3)
  PLIN2 gene:H3K4me1-nucleosome = complex of PLIN2 gene, Nucleosome with H3K4me1
Evidence (PubMed): 21979952, 14671211, 27806304, 30335158

Step 32: SCD gene expression is stimulated by PPARG:RXRA:MLL4,(MLL3)-ASCOM complex
Expression of the SCD gene, encoding Stearoyl-coenzyme A desaturase (SCD, also known as SCD1), responsible for conversion of palmitoyl- and stearoyl-coenzyme A to palmitoleoyl- and oleoyl-coenzyme A, is positively regulated by PPARG:RXRA heterodimers and KMT2C (MLL3)/KMT2D (MLL4) histone methyltransferase complexes. Expression of SCD mRNA is increased in fat tissue of human subjects treated with PPARG agonist pioglitazone, and correlates with increased mRNA levels of other PPARG-responsive genes, such as LPIN1 (Yao-Borengasser et al. 2008). Expression of the Scd1 gene, a mouse SCD ortholog, is severely reduced in differentiating mouse brown preadipocytes expressing histone H3.3 K4M mutant or Kmt2c (Mll3) and Kmt2d (Mll4) with deleted SET domains (Jang et al. 2019: RNA-seq, supplementary information).
Based on a mouse model of hepatic steatosis, expression of the Scd gene is directly stimulated by Pparg2 and the Mll4 complex but negatively regulated by imatinib, an Abl1 kinase inhibitor that disrupts Abl1-mediated association between Pparg2 and the Mll4 complex (Kim et al. 2016).
SCD gene [nucleoplasm] → SCD [endoplasmic reticulum membrane]
Activators (+): Activated PPARG:RXRA:SCD gene:H3K4me1-Nucleosomes:MLL4,(MLL3)-ASCOM [nucleoplasm] (active unit: MLL4-ASCOM,(MLL3-ASCOM), PPARG natural ligands, PPARG:RXRA, RXRA natural ligands, (NCOA1, NCOA2, NCOA3))
Where:
  Activated PPARG:RXRA:SCD gene:H3K4me1-Nucleosomes:MLL4,(MLL3)-ASCOM = complex of PPARG natural ligands, PPARG:RXRA, MLL4-ASCOM,(MLL3-ASCOM), TRAP coactivator complex, SCD gene:H3K4me1-Nucleosome, RXRA natural ligands, PPARGC1A, PPARGC1B, CBP/p300, (NCOA1, NCOA2, NCOA3)
  SCD gene:H3K4me1-Nucleosome = complex of SCD gene, Nucleosome with H3K4me1
Evidence (PubMed): 18697866, 27806304, 30335158

Step 33: PDK4 gene expression is stimulated by PPARG:RXRA:MLL4,(MLL3)-ASCOM complex
Expression of the PDK4 gene, encoding mitochondrial Pyruvate dehydrogenase acetyl-transferring kinase isozyme 4, also known as PDHK4, which regulates the TCA cycle, is positively regulated in fat tissue by the PPARG:RXRA heterodimer and KMT2C (MLL3)/KMT2D (MLL4) histone methyltransferase complexes. In primary human white adipocytes undergoing browning, the PDK4 expression is significantly increased upon treatment with the PPARG agonist rosiglitazone (Barquissau et al. 2016). In mouse 3T3-L1 cell line-derived adipocytes, Pdk4 (also known as Pdhk4) mRNA level is increased upon treatment with the PAPRG agonist rosiglitazone (Allen et al. 2006). Expression of the Pdk4 gene is severely reduced in differentiating mouse brown preadipocytes expressing histone H3.3 K4M mutant or Kmt2c (Mll3) and Kmt2d (Mll4) with deleted SET domains (Jang et al. 2019: RNA-seq, supplementary information).
PDK4 gene [nucleoplasm] → PDK4(?-411) [mitochondrial matrix]
Activators (+): Activated PPARG:RXRA:PDK4 gene:H3K4me1-Nucleosomes:MLL4,(MLL3)-ASCOM [nucleoplasm] (active unit: MLL4-ASCOM,(MLL3-ASCOM), PPARG natural ligands, PPARG:RXRA, RXRA natural ligands, (NCOA1, NCOA2, NCOA3))
Where:
  Activated PPARG:RXRA:PDK4 gene:H3K4me1-Nucleosomes:MLL4,(MLL3)-ASCOM = complex of PPARG natural ligands, PPARG:RXRA, MLL4-ASCOM,(MLL3-ASCOM), TRAP coactivator complex, PDK4 gene:H3K4me1-nucleosomes, RXRA natural ligands, PPARGC1A, PPARGC1B, CBP/p300, (NCOA1, NCOA2, NCOA3)
  PDK4 gene:H3K4me1-nucleosomes = complex of Nucleosome with H3K4me1, PDK4 gene
Evidence (PubMed): 16936200, 27110487, 30335158

Step 34: PLIN4 gene expression is stimulated by PPARG:RXRA:MLL4,(MLL3)-ASCOM complex
Expression of the PLIN4 gene, encoding Perilipin-4, also known as adipocyte protein S3-12, is positively regulated in fat tissue by the PPARG:RXRA heterodimer and KMT2C (MLL3)/KMT2D (MLL4) histone methyltransferase complexes. In human adipocyte cell line SGBS, the expression level of PLIN4 gene correlates with PPARG gene expression (Dalen et al. 2004). In mouse white preadipocyte line 3T3-L1, treatment with PPARG agonists induces Plin4 gene expression (Dalen et al. 2004). peroxisome proliferator response elements (PPREs) are conserved between human and mouse PLIN4 gene loci, and mouse Plin4 gene reporter construct is activated by exogenously expressed ligand-activated PPARG:RXRA heterodimer (Dalen et al. 2004). Expression of the Plin4 gene is severely reduced in differentiating mouse brown preadipocytes expressing histone H3.3 K4M mutant or Kmt2c (Mll3) and Kmt2d (Mll4) with deleted SET domains (Jang et al. 2019: RNA-seq, supplementary information).
PLIN4 gene [nucleoplasm] → PLIN4 [lipid droplet]
Activators (+): Activated PPARG:RXRA:PLIN4 gene:H3K4me1-Nucleosomes:MLL4,(MLL3)-ASCOM [nucleoplasm] (active unit: MLL4-ASCOM,(MLL3-ASCOM), PPARG natural ligands, PPARG:RXRA, RXRA natural ligands, (NCOA1, NCOA2, NCOA3))
Where:
  Activated PPARG:RXRA:PLIN4 gene:H3K4me1-Nucleosomes:MLL4,(MLL3)-ASCOM = complex of PPARG natural ligands, PPARG:RXRA, MLL4-ASCOM,(MLL3-ASCOM), TRAP coactivator complex, RXRA natural ligands, PPARGC1A, PPARGC1B, PLIN4 gene:H3K4me1-nucleosomes, CBP/p300, (NCOA1, NCOA2, NCOA3)
  PLIN4 gene:H3K4me1-nucleosomes = complex of PLIN4 gene, Nucleosome with H3K4me1
Evidence (PubMed): 15111493, 30335158

Step 35: AGPAT2 gene expression is stimulated by PPARG:RXRA:MLL4,(MLL3)-ASCOM complex
Expression of the AGPAT2 gene, encoding 1-acyl-sn-glycerol-3-phosphate acyltransferase beta that localizes to the endoplasmic reticulum membrane and is responsible for conversion of lysophosphatidic acid (LPA) into phosphatidic acid (PA) is positively regulated by PPARG:RXRA heterodimers and KMT2C (MLL3)/KMT2D (MLL4) histone methyltransferases. Expression of AGPAT2 mRNA is increased in fat tissue of human subjects treated with PPARG agonist pioglitazone, and correlates with increased mRNA levels of other PPARG responsive genes, such as SCD (Yao-Borengasser et al. 2008). Expression of the AGPAT2 gene is severely reduced in differentiating mouse brown preadipocytes expressing histone H3.3 K4M mutant or Kmt2c (Mll3) and Kmt2d (Mll4) with deleted SET domains (Jang et al. 2019: RNA-seq, supplementary information). Based on a mouse model of hepatic steatosis, expression of the AGPAT2 gene is directly stimulated by PPARG2 and the MLL4 complex (Kim et al. 2016).
AGPAT2 gene [nucleoplasm] → AGPAT2 [endoplasmic reticulum membrane]
Activators (+): Activated PPARG:RXRA:AGPAT2 gene:H3K4me1-Nucleosomes:MLL4,(MLL3)-ASCOM [nucleoplasm] (active unit: MLL4-ASCOM,(MLL3-ASCOM), PPARG natural ligands, PPARG:RXRA, RXRA natural ligands, (NCOA1, NCOA2, NCOA3))
Where:
  Activated PPARG:RXRA:AGPAT2 gene:H3K4me1-Nucleosomes:MLL4,(MLL3)-ASCOM = complex of AGPAT2 gene:H3K4me1-nucleosome, PPARG natural ligands, PPARG:RXRA, MLL4-ASCOM,(MLL3-ASCOM), TRAP coactivator complex, RXRA natural ligands, PPARGC1A, PPARGC1B, CBP/p300, (NCOA1, NCOA2, NCOA3)
  AGPAT2 gene:H3K4me1-nucleosome = complex of Nucleosome with H3K4me1, AGPAT2 gene
Evidence (PubMed): 18697866, 27806304, 30335158

Step 36: LPL gene expression is stimulated by PPARG:RXRA:MLL4,(MLL3)-ASCOM complex
Expression of the LPL gene, encoding Lipoprotein lipase responsible for hydrolysis of triglycerides from circulating chylomicrons and very low density lipoproteins (VLDL), and thereby lipid clearance from the bloodstream, lipid utilization and storage, is positively regulated in fat tissue by the PPARG:RXRA heterodimer and KMT2C (MLL3)/KMT2D (MLL4) histone methyltransferase complexes. In differentiating primary human adipocytes, LPIN1 mRNA levels are significantly reduced upon antisense-mediated knockdown of PPARG mRNA (Perera et al. 2006, Supplementary materials Table 2). By microarray-based gene expression analysis in primary human white adipocytes undergoing browning, the mRNA level of LPL is significantly increased upon treatment with the PPARG agonist rosiglitazone (Barquissau et al. 2016: supplementary information, Table S3). Expression of the Lpl gene is severely reduced in differentiating mouse brown preadipocytes expressing histone H3.3 K4M mutant or Kmt2c (Mll3) and Kmt2d (Mll4) with deleted SET domains (Jang et al. 2019: RNA-seq, supplementary information).
LPL gene [nucleoplasm] → LPL [extracellular region]
Activators (+): Activated PPARG:RXRA:LPL gene:H3K4me1-Nucleosomes:MLL4,(MLL3)-ASCOM [nucleoplasm] (active unit: MLL4-ASCOM,(MLL3-ASCOM), PPARG natural ligands, PPARG:RXRA, RXRA natural ligands, (NCOA1, NCOA2, NCOA3))
Where:
  Activated PPARG:RXRA:LPL gene:H3K4me1-Nucleosomes:MLL4,(MLL3)-ASCOM = complex of PPARG natural ligands, PPARG:RXRA, MLL4-ASCOM,(MLL3-ASCOM), TRAP coactivator complex, LPL gene:H3K4me1-nucleosomes, RXRA natural ligands, PPARGC1A, PPARGC1B, CBP/p300, (NCOA1, NCOA2, NCOA3)
  LPL gene:H3K4me1-nucleosomes = complex of Nucleosome with H3K4me1, LPL gene
Evidence (PubMed): 16380219, 27110487, 30335158

Step 37: PLIN1 gene expression is stimulated by PPARG:RXRA:MLL4,(MLL3)-ASCOM complex
Expression of the PLIN1 gene, encoding Perilipin-1, involved in the formation and maintenance of lipid droplets, is positively regulated in fat tissue by the PPARG:RXRA heterodimer and KMT2C (MLL3)/KMT2D (MLL4) histone methyltransferase complexes. In differentiating primary human adipocytes, PLIN1 mRNA levels are reduced upon antisense-mediated knockdown of PPARG mRNA (Perera et al. 2006, Supplementary materials Table 2). Mouse Plin1 gene in clustered together with the Pex11a gene on chromosome 7. A peroxisome proliferator response element (PPRE) is found in between the Pex11a gene and the downstream Plin1 gene, at ~8 kb downstream of Pex11a transcription start site (TSS), and ~2 kb upstream of the Plin1 TSS. The Pparg:Rxra heterodimer specifically binds this PPRE to stimulate transcription of both Pex11a and Plin1 (Shimizu et al. 2004, Shimizu et al. 2006). The arrangement of the PEX11A and PLIN1 genes and their shared regulatory elements are conserved in rats and humans (Shimizu et al. 2006). Expression of the Plin1 gene is severely reduced in differentiating mouse brown preadipocytes expressing histone H3.3 K4M mutant or Kmt2c (Mll3) and Kmt2d (Mll4) with deleted SET domains (Jang et al. 2019: RNA-seq, supplementary information).
PLIN1 gene [nucleoplasm] → PLIN1 [lipid droplet]
Activators (+): Activated PPARG:RXRA:PLIN1 gene:H3K4me1-Nucleosomes:MLL4,(MLL3)-ASCOM [nucleoplasm] (active unit: MLL4-ASCOM,(MLL3-ASCOM), PPARG natural ligands, PPARG:RXRA, RXRA natural ligands, (NCOA1, NCOA2, NCOA3))
Where:
  Activated PPARG:RXRA:PLIN1 gene:H3K4me1-Nucleosomes:MLL4,(MLL3)-ASCOM = complex of PPARG natural ligands, PPARG:RXRA, PLIN1 gene:H3K4me1-nucleosomes, MLL4-ASCOM,(MLL3-ASCOM), TRAP coactivator complex, RXRA natural ligands, PPARGC1A, PPARGC1B, CBP/p300, (NCOA1, NCOA2, NCOA3)
  PLIN1 gene:H3K4me1-nucleosomes = complex of PLIN1 gene, Nucleosome with H3K4me1
Evidence (PubMed): 16567422, 14729975, 16380219, 30335158

Genes (103): ABL1, ACSL1, ACSS3, ADIPOQ, AGPAT2, AJUBA, ANGPTL4, ASH2L, CCNC, CD36, CDK5, CDK8, CEBPA, CIDEC, CREBBP, DGAT2, DPY30, ELOVL5, EP300, FABP4, GPAM, GPS2, H2AB1, H2AC14, H2AC18, H2AC20, H2AC4, H2AC6, H2AC7, H2AJ, H2AX, H2AZ2, H2BC1, H2BC11, H2BC12, H2BC12L, H2BC13, H2BC14, H2BC15, H2BC17, H2BC21, H2BC26, H2BC3, H2BC4, H2BC5, H2BC9, H3-3A, H3C1, H3C15, H4C1, HDAC3, KDM6A, KMT2C, KMT2D, LIPE, LPIN1, LPL, MED1, MED10, MED12, MED13, MED14, MED16, MED17, MED20, MED23, MED24, MED27, MED30, MED31, MED4, MED6, MED7, MGLL, NCOA1, NCOA2, NCOA3, NCOA6, NCOR1, NCOR2, NR5A2, PAGR1, PAXIP1, PDK4, PEX11A, PHLDA1, PLIN1, PLIN2, PLIN4, PNPLA2, PPARG, PPARGC1A, PPARGC1B, RB1, RBBP5, RXRA, SCD, SCD5, SIRT1, TBL1X, TBL1XR1, THRSP, WDR5